Regulated entity: HCRTR1
Type: protein
Organism: Homo sapiens
Identifier: O43613
Protein name: Orexin/Hypocretin receptor type 1

Curated causal relations that act on it:
- CNR1 (Cannabinoid receptor 1) up-regulates the activity of HCRTR1 by binding.
  Evidence (PMID 29751001; Homo sapiens): Another example is the heteromer between CB1 and orexin 1 receptor (OX1R). The CB1 activation potentiated the OX1R signaling (218), suggesting the interaction of these two receptors. Interaction of their surface distribution was also reported.
- HCRT (Hypocretin neuropeptide precursor) up-regulates HCRTR1 by binding.
  Evidence (PMID 9491897; Homo sapiens, neuron, brain): Identification and initial biological characterization of two orexins as well as their two receptors
- Orexin A (small molecule) up-regulates the activity of HCRTR1 by chemical activation.
  Evidence (PMID 31160049; Homo sapiens, HEK-293A cell; Ligand-GPCR dataset): Here we systematically quantified ligand-induced interactions between 148 GPCRs and all 11 unique G alpha subunit C-termini. For each receptor, we probed chimeric G alpha subunit activation via a transforming growth factor-alpha (TGF alpha) shedding response in HEK293 cells lacking endogenous Gq/11- and G12/13- signaling.   We defined positive coupling if any member of the subfamily scored LogRAi ≥ -1 and negative coupling if all of the members scored LogRAi < -1 (Figure 3A-B). ROC analysis gives AUC = 0.78 (Figure S4A) when considering high-confidence known coupling data and suggested a threshold of LogRAi ≥ -1.0 for defining true couplings.   The score associated to this interaction has a LogRAi ≥ -1.0.
- 1-(6,8-difluoro-2-methyl-4-quinolinyl)-3-[4-(dimethylamino)phenyl]urea (chemical) down-regulates HCRTR1 by chemical inhibition.
  Evidence (Other; Homo sapiens; Selleck)